Positive selection of nonautoreactive immature B cells into the peripheral B-cell compartment requires a threshold level of tonic BCR signaling
Central B-Cell Tolerance: Where Selection Begins. Roberta Pelanda, et al. Cold Spring Harb Perspect Biol. 2012 Apr;4(4):a007146. PMC3312675, Figure 4

Positive selection of nonautoreactive immature B cells into the peripheral B-cell compartment requires a threshold level of tonic BCR signaling. Differentiation of nonautoreactive immature B cells into transitional and mature B cells and entry into the peripheral B-cell population depends on a certain threshold of BCR expression and tonic BCR signaling, which is translated by the Ras-Mek-Erk signaling pathway. BAFFR expression correlates with BCR surface expression and tonic signaling, and BAFFR signaling contributes to the differentiation of immature into transitional B cells. The scheme is based on data from ,.

Candidate Homo sapiens genes, from OCR of the figure and alias matching: BCR, TNFRSF13C, CR2, KRAS, MAPK3, HRAS, NRAS, MAP2K2, EIF2AK3, FCER2, MAP2K1, MAPK1
